Ccnf (MGI:MGI:102551)
GO-CAM causal activity model. Organism: Mus musculus.

Annotated activities:
- Ccnf acts causally upstream of or within placenta development [mutant phenotype: PMID 14993286]
- Ccnf acts causally upstream of or within re-entry into mitotic cell cycle [mutant phenotype: PMID 14993286]
- Ccnf acts causally upstream of or within negative regulation of centrosome duplication (occurs in fibroblast) [mutant phenotype: PMID 20596027]